IGF-1R/AKT pathway determines cell fate in response to p53
The IGF-1R/AKT pathway determines cell fate in response to p53. Lei Duan, et al. Transl Cancer Res. 2016 Dec;5(6):664-675. PMC5617345, F5

(Left) DNA damaging stress activates the IGF-1R pathway in p53-null cells. Activated AKT promotes survival but also inhibits p27, which could otherwise promote a protective G1-arrest and survival. (Right) IGF-1R and AKT inhibition reduces AKT-mediated survival, but also restores p27, which then mediates a G1-arrest that allows DNA repair to promote survival.

Candidate Homo sapiens genes, from OCR of the figure and alias matching: MTOR, PIK3R6, PIK3CA, PIK3CG, PIK3R4, PIK3CD, RPTOR, PIK3CB, IGF1R, PIK3R5, PIK3R3
